A KEGG ortholog group

## Functional classification
  KEGG Orthology (KO) > Brite Hierarchies > Protein families: genetic information processing > Transcription factors
  Transcription factors > Prokaryotic type > Helix-turn-helix > LacI family

Name of this ortholog: LacI family transcriptional regulator, lactose operon repressor
KEGG ortholog K27069
Symbol: lacI

## Genes in model organisms
  Escherichia coli K-12 MG1655: lacI

## Cross-references
  COG: COG1609

## References
  Farabaugh PJ. Sequence of the lacI gene. Nature 274:765-9 (1978) PMID:355891
